Organism: Bacillus subtilis subsp. subtilis str. 168
Source: RegPrecise 3
Regulator type: Transcription factor
Regulation mode: repressor
Size: 10 genes in 6 operons
Method: comparative genomics reconstruction; positions are relative to the first gene's start codon

Regulated operons:
Operon zinT
  Site: TAAATCGTAATGTTTTCGATTTA at -42 (score 6.5)
  zinT (BSU26830): candidate zinc-binding lipoprotein
Operon yciC
  Site: TAAATCGTAATCATTCTATTTTA at -37 (score 5.8)
  yciC (BSU03360): Putative metal chaperone, involved in Zn homeostasis, GTPase of COG0523 family
Operon rpsN2
  Site: TAAATCGTAACAATTTCGATTTA at -40 (score 6.6)
  rpsN2 (BSU08880): 30S ribosomal protein S14
Operon rpmE2-ytiB
  Site: TAAAACGTAATTATTACGATTTA at -39 (score 7)
  rpmE2 (BSU30700): 50S ribosomal protein L31 type B
  ytiB (BSU30690): Carbonic anhydrase (EC 4.2.1.1)
Operon adcA-adcC-adcB
  Sites: CAAAACGTAATGACTTCGGTTTA at -92 (score 5.6); AAAATCGTTATCATTTTGATTTA at -52 (score 5.8)
  adcA (BSU02850): Mn2+/Zn2+ ABC transporter Zn(II)-binding lipoprotein
  adcC (BSU02860): Mn2+/Zn2+ ABC transporter ATP-binding protein
  adcB (BSU02870): Mn2+/Zn2+ ABC transporter permease
Operon folE2-yciB
  Site: TAAATAGTAATTATTACGATTTG at -44 (score 6.7)
  folE2 (BSU03340): GTP cyclohydrolase I (EC 3.5.4.16) type 2
  yciB (BSU03350): putative metal uptake system lipoprotein

Regulon: Zur regulon
Biological process: Zinc homeostasis
Effector: Zinc ion, (Zn2+)
Regulator family: FUR
Regulator locus tag: BSU25100
Regulog: Zur - Bacillales
